Relations of Homo sapiens ATP2B2 in Comparative Toxicogenomics Database, through Pathway Commons
Pathway Commons computed the links between genes from records about chemicals. Many just mean that two genes share a chemical or a treatment in the cited papers.

ATP2B2 has its expression controlled by PON1 [PMID 21673326].
ATP2B2 is affected by Aflatoxin B2 alpha [PMID 30157460]; Arsenic [PMID 25304211]; N-methyl-4-phenylpyridinium [PMID 24269647]; O-methyleugenol [PMID 32234424]; Vanadium [PMID 19000753]; aflatoxin B1 [PMID 27153756, 30157460]; aristolochic acid A [PMID 33212167]; benzo[a]pyrene [PMID 27901495, 30157460, 32234424]; benzo[e]pyrene [PMID 30157460]; butanal [PMID 26079696]; cadmium dichloride [PMID 12160620]; carbamazepine [PMID 25979313]; dicrotophos [PMID 28302478]; ethylparaben [PMID 37690743]; leflunomide [PMID 28988120]; manganese(II) chloride [PMID 27913844]; methapyrilene [PMID 30157460]; methylmercury chloride [PMID 34089799]; paracetamol [PMID 21420995, 32479839]; perfluorononanoic acid [PMID 32588087]; sodium arsenite [PMID 30137596]; sunitinib [PMID 31533062]; triclosan [PMID 30510588]; urethane [PMID 28818685]; valproic acid [PMID 25979313, 29154799].